AMP biosynthesis via salvage pathway in Schizosaccharomyces pombe (strain 972 / ATCC 24843) (Fission yeast)

Class: Purine metabolism

Sub-pathway: AMP from adenine
Step 1 of 1: Adenine phosphoribosyltransferase, gene apt1, UniProt O42842, EC 2.4.2.7
  AMP + diphosphate = 5-phospho-alpha-D-ribose 1-diphosphate + adenine [RHEA:16609]
  Cofactors: Mg(2+)
  Location: Cytoplasm. Nucleus
  Function: Catalyzes a salvage reaction resulting in the formation of AMP, that is energically less costly than de novo synthesis.

Sub-pathway: AMP from adenosine
Step 1 of 1: Adenosine kinase, gene ado1, UniProt P78825, EC 2.7.1.20
  adenosine + ATP = AMP + ADP + H(+) [RHEA:20824]
  Cofactors: Mg(2+)
  Function: ATP dependent phosphorylation of adenosine and other related nucleoside analogs to monophosphate derivatives.
  Evidence for the pathway: by similarity
